The effect of IL-17A in GBC cells
Interleukin 17A promotes gallbladder cancer invasiveness via ERK/NF-κB signal pathway mediated epithelial-to-mesenchymal transition. Kunlun Chen, et al. J Cancer. 2020;11(15):4406-4412. PMC7255371, Figure 5

A model of the effect of IL-17A in GBC cells.

Candidate Homo sapiens genes, from OCR of the figure and alias matching: IL17A, MAPK3, MAPK1, EIF2AK3, CDH1, NFKB1, NFKB2, REL, RELA, RELB, SNAI2
